Transketolase

Organism: Saccharomyces cerevisiae S288C

Reactions catalysed:
Xylulose 5-phosphate + D-Ribose 5-phosphate => L-Glyceraldehyde 3-phosphate + D-Sedoheptulose 7-phosphate
Xylulose 5-phosphate + D-Ribose 5-phosphate => D-Glyceraldehyde 3-phosphate + D-Sedoheptulose 7-phosphate
D-Erythrose 4-phosphate + Xylulose 5-phosphate => β-D-fructofuranose 6-phosphate + D-Glyceraldehyde 3-phosphate
β-D-Fructose 6-phosphate + D-Glyceraldehyde 3-phosphate <=> Xylulose 5-phosphate + D-Erythrose 4-phosphate
D-Sedoheptulose 7-phosphate + D-Glyceraldehyde 3-phosphate <=> Xylulose 5-phosphate + D-Ribose 5-phosphate

Subunits:
Transketolase 1 (TKL1, UniProt P23254), EC 2.2.1.1. Catalyzes the transfer of a two-carbon ketol group from a ketose donor to an aldose acceptor, via a covalent intermediate with the cofactor thiamine pyrophosphate.
Transketolase 2 (TKL2, UniProt P33315), EC 2.2.1.1. Catalyzes the transfer of a two-carbon ketol group from a ketose donor to an aldose acceptor, via a covalent intermediate with the cofactor thiamine pyrophosphate.